# Glycam1
Organism: Mus musculus
Protein name: Glycosylation-dependent cell adhesion molecule 1

Ligands in cell-cell communication lists:
- Sell (L-selectin): listed by CellChatDB v2; SELL signalling; cell-cell contact; KEGG: mmu04514